Dinoprostone
Oryctolagus cuniculus, Comparative Toxicogenomics Database, MeSH D015232

Interactions in context:
- [SC 58560 results in decreased activity of PTGS1 protein] which results in decreased chemical synthesis of Dinoprostone (PMID 10484518)
- [4-(5-(4-chlorophenyl)-3-(trifluoromethyl)-1H-pyrazol-1-yl)benzenesulfonamide results in decreased activity of PTGS2 protein] which results in decreased chemical synthesis of Dinoprostone (PMID 10484518)
- Dinoprostone promotes the reaction [SLC22A8 protein results in increased uptake of estrone sulfate] (PMID 15238352)
- N-(2-(4-bromocinnamylamino)ethyl)-5-isoquinolinesulfonamide inhibits the reaction [Dinoprostone promotes the reaction [SLC22A8 protein results in increased uptake of estrone sulfate]] (PMID 15238352)

Effects on cell and tissue processes:
- Dinoprostone analog results in increased vasodilation, in Anterior Eye Segment, Blood Vessels (PMID 10785618)
